Pla2g1b: innate immunity interactions
Curated in InnateDB. Organism: Mus musculus.

- Complex of 3 interactors (physical association; Pla2g1b dna). chromatin immunoprecipitation assay, hepatoma cell line, PMID 14521963